Pathway figure: Synthesis and NLRP3-Inflammasome Inhibitory Activity of the Naturally Occurring Velutone F and of Its Non-Natural Regioisomeric Chalconoids
Paper: Synthesis and NLRP3-Inflammasome Inhibitory Activity of the Naturally Occurring Velutone F and of Its Non-Natural Regioisomeric Chalconoids. Tiziano De Ventura, et al. Int J Mol Sci. 2022 Aug;23(16):8957. PMC9409317, SF2

Caption: Synthetic pathway B for target compound 1. Reagents and conditions: (a) i: H2O2, t-BuOH, cat.SeO2, rt, 12 h; ii: MeOH, K2CO3, 90% two steps; (b) NBS, MeCN, 0 °C, 30 min, 97%; (c) BrCH2CH(OMe)2, KOH, DMA, 140 °C, 1.5 h, 83%; (d) PPA, PhCl, reflux, 30 min, 50%; (e) Pd(OAc)2, Tri(o-tolyl)phosphine, DIPEA:DMF (1:1), 32%; (f) CH2Cl2-formalin, reflux, 12 h, 80%; (g) i: BuLi, THF, −78 °C; ii: DMF, 50%; (h) DHP, PPTS, CH2Cl2, rt, 12 h, 91%; (i) i: BuLi, Et2O, 0 °C, 2 h; ii: DMF, −78 to rt, 2 h; iii: HCl 6M, 80% overall; (l) Br2-AcOH, AcONa, rt, 30 min, 80%; (m) BrCH2COOEt, DMF, Cs2CO3, rt, 1 h, 85%; (n) i: LiOH, THF-H2O, rt, 12 h; ii: AcONa, Ac2O, 130 °C, 2 h; iii: EtOH, 60 °C, 2 h, 57%.
